ATP1A2 (Homo sapiens): relations recorded in PathBank
Pathway Commons derived these pairs by rule from the database's reactions. Any PMIDs belong to those reactions, and may not test the pair.

ATP1A2 catalyses a step that follows the step catalysed by SLC5A5 [PMID 1372904, 2430951, 2477373, 2490366, 2559024, 2838329 and 25 more].
ATP1A2 catalyses a step that precedes the step catalysed by SLC6A2 [PMID 2008212, 2430951, 2477373, 2559024, 2838329, 8798450 and 14 more]; SLC6A3 [PMID 2430951, 2477373, 2559024, 2838329, 8798450, 8833915 and 14 more]; SLC6A4 [PMID 2430951, 2477373, 2559024, 2838329, 7681602, 8798450 and 14 more].